Type: metabolite

Targets:
1. GPR119 [GPR119] (agonist; pEC50 5.2; human; PMID 15607732)
2. GPR55 [GPR55] (agonist; pEC50 5.5-7.3; human; PMID 17765871, 20136841, 23396314)
3. TRPV2 [Trpv2] (activator, activation; mouse; PMID 19321128)

Ligand: lysophosphatidylinositol